A human gene variant entry

## Variations
mutations; OmimVar: 601007

## Networks
Hormone/cytokine signaling (nt06325)
JAK-STAT signaling (nt06518)

## Diseases
Leptin receptor deficiency (H02060)

Name of this variant: LEPR mutation
KEGG variant 3953v1, Homo sapiens
Type: Loss of function
Gene: LEPR  leptin receptor

## References
Clement K et al. A mutation in the human leptin receptor gene causes obesity and pituitary dysfunction. Nature 392:398-401 (1998) PMID:9537324
